MAPRE3 (microtubule-associated protein, RP/EB family, member 3)
Signalling relations curated in SPIKE. Organism: Homo sapiens.

- Interacts with: RAB1A (IP) [PMID 16169070]; RP1 (Y2H) [PMID 16189514]; SLC25A10 (IP) [PMID 16189514]; LMO2 (IP) [PMID 16189514]; MAPRE2 (IP) [PMID 16189514]